iAT_PLT_636: Folate Metabolism
Organism: Homo sapiens
14 reactions and 6 genes.

reaction | equation | compartment | EC | gene rule | PMID
Gamma-glutamyl hydrolase (10FTHF7GLU), lysosomal | 10-formyltetrahydrofolate-[Glu](7) + H2O -> 10-formyltetrahydrofolate-[Glu](6) + L-Glutamate | lysosome | - | GGH | -
Gamma-glutamyl hydrolase (10FTHF6GLU), lysosomal | 10-formyltetrahydrofolate-[Glu](6) + H2O -> 10-formyltetrahydrofolate-[Glu](5) + L-Glutamate | lysosome | - | GGH | -
Gamma-glutamyl hydrolase (10FTHF5GLU), lysosomal | 10-formyltetrahydrofolate-[Glu](5) + 4 H2O -> 10-Formyltetrahydrofolate + 4 L-Glutamate | lysosome | - | GGH | -
Formate-tetrahydrofolate ligase | ATP + Formate + 5,6,7,8-Tetrahydrofolate -> 10-Formyltetrahydrofolate + ADP + Phosphate | cytosol | 6.3.4.3 | MTHFD1 | -
Methenyltetrahydrofolate cyclohydrolase | H2O + 5,10-Methenyltetrahydrofolate <-> 10-Formyltetrahydrofolate + H+ | cytosol | 3.5.4.9, 1.5.1.15 | MTHFD1 | -
5 10 methylenetetrahydrofolatereductase  NADPH | 2 H+ + 5,10-Methylenetetrahydrofolate + NADPH -> 5-Methyltetrahydrofolate + NADP+ | cytosol | 1.5.1.20 | MTHFR | -
Folylpolyglutamate synthetase (10fthf) | 10-formyltetrahydrofolate-[Glu](6) + ATP + L-Glutamate -> 10-formyltetrahydrofolate-[Glu](7) + ADP + H+ + Phosphate | cytosol | - | FPGS | -
Methylenetetrahydrofolate dehydrogenase  NADP   mitochondrial | 5,10-Methylenetetrahydrofolate + NADP+ <-> 5,10-Methenyltetrahydrofolate + NADPH | mitochondria | 1.5.1.5 | MTHFD2 or MTHFD1L | -
Methylenetetrahydrofolate dehydrogenase (NAD), mitochondrial | 5,10-Methylenetetrahydrofolate + NAD+ <-> 5,10-Methenyltetrahydrofolate + NADH | mitochondria | 1.5.1.15 | MTHFD2 | -
Methenyltetrahydrifikate cyclohydrolase  mitochondrial | H2O + 5,10-Methenyltetrahydrofolate <-> 10-Formyltetrahydrofolate + H+ | mitochondria | 3.5.4.9, 1.5.1.15 | MTHFD2 or MTHFD1L | -
Folylpolyglutamate synthetase (10fthf), mitochondrial | 10-Formyltetrahydrofolate + 4 ATP + 4 L-Glutamate -> 10-formyltetrahydrofolate-[Glu](5) + 4 ADP + 4 H+ + 4 Phosphate | mitochondria | - | FPGS | -
Folylpolyglutamate synthetase (10fthf), mitochondrial | 10-formyltetrahydrofolate-[Glu](5) + ATP + L-Glutamate -> 10-formyltetrahydrofolate-[Glu](6) + ADP + H+ + Phosphate | mitochondria | - | FPGS | -
Folylpolyglutamate synthetase (10fthf), mitochondrial | 10-formyltetrahydrofolate-[Glu](6) + ATP + L-Glutamate -> 10-formyltetrahydrofolate-[Glu](7) + ADP + H+ + Phosphate | mitochondria | - | FPGS | -
Methylenetetrahydrofolate dehydrogenase (NADP) | 5,10-Methylenetetrahydrofolate + NADP+ <-> 5,10-Methenyltetrahydrofolate + NADPH | cytosol | 1.5.1.5 | MTHFD1 | -